Organism: Homo sapiens

Regulation collected from pathway and interaction resources:
- CREB1 (Cyclic AMP-responsive element-binding protein 1) activates [this gene product] [SPIKE; PMID 20864035]
- Signalling regulators without a cited paper, each acts on [this gene product]: MAP4K4 [PhosphoPoint]
- FOXP3 (Forkhead box protein P3) regulates transcription of [this gene product] [HTRIdb; PMID 20554955]
- TP73 (Tumor protein p73) regulates transcription of [this gene product] [HTRIdb; PMID 21245298]
- Binding partners, no direction known: [this gene product] [DIP, HINT, IntAct, Lit-BM-17; PMID 21220294, 21368113, 22802620, 23334294, 29180453, 34808209]

Intercellular roles and location: intracellular, transmembrane

Target: ATL1
Identifier: Q8WXF7
Protein name: Atlastin-1